MNXR138549: Lipase

Reaction: Diacylglycerol (homo sapiens) (MNXM738565) + R total 3 position (MNXM739623) = Triacylglycerol (homo sapiens) (MNXM9170) + H2O (WATER)
Not balanced or not checked.

The same reaction in each source database:
- BiGG LPS (Lipase): H+ + R total 3 position + Diacylglycerol (homo sapiens) = H2O H2O + Triacylglycerol (homo sapiens)
- BiGG LPSe: H+ + R total 3 position + Diacylglycerol (homo sapiens) = H2O H2O + Triacylglycerol (homo sapiens)
